crcp (ZFIN:ZDB-GENE-060825-150)
Organism: Danio rerio
Type: Gene Ontology causal activity model

Annotated activities:
- crcp acts causally upstream of or within hematopoietic stem cell homeostasis [mutant phenotype: PMID 27151951]